RNASE-II-POLY-A-SUBSTRATE-MRNA (cpd28048) in ModelSEED biochemistry

Synonyms: RNase II poly-A substrate mRNA

MetaCyc RNASE-II-POLY-A-SUBSTRATE-MRNA

Consumed in:
- RNASE-II-POLY-A-SUBSTRATE-MRNA <=> AMP + RNASE-II-SUBSTRATE-WITH-NO-POLY-A-TAIL (rxn26421, EC 3.1.13.1)
- H2O + RNASE-II-POLY-A-SUBSTRATE-MRNA <=> AMP + RNASE-II-SUBSTRATE-WITH-NO-POLY-A-TAIL (rxn43021)